Cyanides
Rattus norvegicus, Comparative Toxicogenomics Database, MeSH D003486

Interactions in context:
- UCP2 protein affects the susceptibility to Cyanides (PMID 16782780)

Effects on cell and tissue processes:
- Cyanides inhibits the reaction [cirazoline results in increased positive regulation of vasoconstriction], in Tail, Arteries (PMID 11964372)
- Cyanides inhibits the reaction [cirazoline affects regulation of cytosolic calcium ion concentration], in Tail, Arteries (PMID 11964372)
